Organism: Homo sapiens
Source: MCAM, functional category of intercellular communication

Members (89):
, ADAM8, AEBP1, ALCAM, AMIGO1, AMIGO3, ASTN1, BCAM, CADM1, CD164, CD276, CD34, CD36, CD40, CD86, CD8A, CD93, CDH24, CDHR5, CDKN2A, CERKL, CLDN14, CLDN18, CLDN7, CLDN8, CLEC7A, CNTN1, COL5A3, CYTH2, DLL1, DSCAML1, DSG4, EDIL3, F11R, F5, FN1, GLG1, GP1BA, GPNMB, ICA1, ICAM4, ICOSLG, ITGA11, ITGA4, ITGA8, ITGA9, ITGAM, ITGAX, ITGB2, ITGB4
JAM3, KIRREL2, LMLN, LSAMP, LYVE1, MADCAM1, MCAM, MPZL1, MRPL4, NCAM1, NCAM2, NECTIN1, NECTIN2, NEGR1, NFASC, NLGN3, NRXN3, PARD3, PCDH1, PECAM1, PELO, PKHD1, PKP1, PTK7, PTPRM, PTPRU, RGMB, SCARB1, SCARF2, SDC1, SDC2, SPN, STAB1, STAB2, TEK, THBS4, TNXB, TRO, TSPAN5

Category: adhesion